SLM4, Slm4p (Saccharomyces cerevisiae S288c)
============================================

Lipid-related gene in the LIPID MAPS Proteome Database (LMP007194). Gene ID 852369. UniProt P38247.

Synonyms: EGO3; GSE1; NIR1
Alternate names: Slm4p